RPLP1P6 (Homo sapiens): relations recorded in Comparative Toxicogenomics Database

RPLP1P6 is affected by S-(1,2-dichlorovinyl)-L-cysteine [PMID 35811015].